Organism: Homo sapiens

Ligands in cell-cell communication lists:
- [this receptor] (Protocadherin gamma-B6): listed by CellChatDB v2, ConnectomeDB2025; PCDH signalling; cell-cell contact; inferred from the human pair; PMID 35253643, 32694982, 25171406
- IL4R (Interleukin-4 receptor subunit alpha): listed by Cellinker (via LIANA)
- PCDHA10 (Protocadherin alpha-10): listed by NicheNet v2
- PCDHA2 (Protocadherin alpha-2): listed by NicheNet v2

Receptor: PCDHGB6
Protein name: Protocadherin gamma-B6